Reaction: (2Z,6E,10E)-geranylgeranyl diphosphate (MNXM1102546) + 7 isopentenyl diphosphate (MNXM83) = 7 diphosphate (MNXM11) + ditrans,polycis-pentaprenyl diphosphate (MNXM7283)
Not balanced or not checked.
Compounds:
- (2Z,6E,10E)-geranylgeranyl diphosphate (MNXM1102546; chebi:62639), C20H33O7P2, charge -3, SMILES CC(C)=CCC/C(C)=C/CC/C(C)=C/CC/C(C)=C\COP(=O)([O-])OP(=O)([O-])[O-]
- isopentenyl diphosphate (MNXM83; chebi:128769), C5H9O7P2, charge -3, SMILES C=C(C)CCOP(=O)([O-])OP(=O)([O-])[O-]
- diphosphate (MNXM11; chebi:33019), HO7P2, charge -3, SMILES [H]OP(=O)([O-])OP(=O)([O-])[O-]
- ditrans,polycis-pentaprenyl diphosphate (MNXM7283; chebi:81086), C25H44O7P2, charge 0, SMILES CC(C)=CCC/C(C)=C/CC/C(C)=C/CC/C(C)=C\CC/C(C)=C\COP(=O)(O)OP(=O)(O)O

The same reaction in each source database:
- ModelSEED: 7 Isopentenyldiphosphate + trans,trans,cis-Geranylgeranyl diphosphate = 7 PPi + Dehydrodolichol diphosphate

Names: dehydrodolichol diphosphate synthase; R_DEDOLDPS

Source identifiers: ModelSEED rxn35520
MetaNetX MNXR180957
